Organism: Yersinia pestis

Sub-pathway: L-glutamate 5-semialdehyde from L-glutamate
Step 1 of 2: Glutamate 5-kinase, gene proB (YPO3222), UniProt Q8ZC08, EC 2.7.2.11
  L-glutamate + ATP = L-glutamyl 5-phosphate + ADP [RHEA:14877]
  Location: Cytoplasm
  Evidence for the pathway: by sequence model
Step 2 of 2: Gamma-glutamyl phosphate reductase, gene proA (YPO3221), UniProt Q8ZC09, EC 1.2.1.41
  L-glutamate 5-semialdehyde + phosphate + NADP(+) = L-glutamyl 5-phosphate + NADPH + H(+) [RHEA:19541]
  Location: Cytoplasm
  Evidence for the pathway: by sequence model

Pathway: L-proline biosynthesis (amino-acid biosynthesis) in Yersinia pestis.
